Coenzyme A biosynthesis in Streptococcus pyogenes serotype M5 (strain Manfredo)

Class: Cofactor biosynthesis

Sub-pathway: CoA from (R)-pantothenate
Step 1 of 5: Pantothenate kinase, gene coaA (SpyM50853), UniProt A2REA6, EC 2.7.1.33
  (R)-pantothenate + ATP = (R)-4'-phosphopantothenate + ADP + H(+) [RHEA:16373]
  Location: Cytoplasm
  Evidence for the pathway: by sequence model
Step 4 of 5: Phosphopantetheine adenylyltransferase, gene coaD (SpyM50586), UniProt A2RDJ7, EC 2.7.7.3
  (R)-4'-phosphopantetheine + ATP + H(+) = 3'-dephospho-CoA + diphosphate [RHEA:19801]
  Cofactors: Mg(2+)
  Location: Cytoplasm
  Function: Reversibly transfers an adenylyl group from ATP to 4'-phosphopantetheine, yielding dephospho-CoA (dPCoA) and pyrophosphate.
  Evidence for the pathway: by sequence model
